mirabijalone E
Homo sapiens, Comparative Toxicogenomics Database, MeSH C000596409

Mirabijalone E results in increased expression of protein:
- BAX (PMID 24882730)

Mirabijalone E results in decreased expression of protein:
- BCL2 (PMID 24882730)

Mirabijalone E results in increased cleavage of protein:
- CASP3 (PMID 24882730)

Effects on cell and tissue processes:
- mirabijalone E results in increased apoptotic process, in Lung, Cell Line, Tumor (PMID 24882730)
- mirabijalone E results in increased cell death, in HeLa Cells (PMID 24882730)
- mirabijalone E results in decreased cell population proliferation, in Lung, Cell Line, Tumor (PMID 24882730)
- mirabijalone E results in increased negative regulation of mitotic cell cycle, in Lung, Cell Line, Tumor (PMID 24882730)
